Serine
Pimephales promelas, Comparative Toxicogenomics Database, MeSH D012694

Effects on cell and tissue processes:
- [N-(1,3-dimethylbutyl)-N'-phenyl-p-phenylenediamine quinone affects amino acid metabolic process] which results in decreased abundance of Serine, in Gills (PMID 37451416)
- [N-(1,3-dimethylbutyl)-N'-phenyl-p-phenylenediamine quinone affects amino acid metabolic process] which results in increased abundance of Serine, in Liver (PMID 37451416)
